S-disulfanyl-L-cysteine oxidoreductase
Rhea reaction RHEA:16993

Enzyme classification: EC 1.8.2.6, S-disulfanyl-L-cysteine oxidoreductase
Equation: S-disulfanyl-L-cysteinyl-[SoxY protein] + 6 Fe(III)-[cytochrome c] + 3 H2O = S-sulfosulfanyl-L-cysteinyl-[SoxY protein] + 6 Fe(II)-[cytochrome c] + 7 H(+)
Left side:
- S-disulfanyl-L-cysteinyl-[SoxY protein]: GENERIC:14327; reactive part an S-disulfanyl-L-cysteine residue (CHEBI:139319)
- 6 x Fe(III)-[cytochrome c]: GENERIC:14399; reactive part Fe(3+) (CHEBI:29034)
- 3 x H2O [water]: CHEBI:15377; formula H2O, charge 0; SMILES O
Right side:
- S-sulfosulfanyl-L-cysteinyl-[SoxY protein]: GENERIC:14328; reactive part an S-sulfosulfanyl-L-cysteine residue (CHEBI:139321)
- 6 x Fe(II)-[cytochrome c]: GENERIC:10350; reactive part Fe(2+) (CHEBI:29033)
- 7 x H(+) [hydron]: CHEBI:15378; formula H, charge 1; SMILES [H+]
Reaction SMILES (left to right): *N[C@@H](CSSS)C(*)=O.[Fe+3].[Fe+3].[Fe+3].[Fe+3].[Fe+3].[Fe+3].[H]O[H].[H]O[H].[H]O[H]>>*N[C@@H](CSSS(=O)(=O)[O-])C(*)=O.[Fe+2].[Fe+2].[Fe+2].[Fe+2].[Fe+2].[Fe+2].[H+].[H+].[H+].[H+].[H+].[H+].[H+]
Status: approved, chemically balanced.
Cross-references: MetaCyc RXN-18798; KEGG R11971

Literature: PMID:15865447, PMID:28257465, PMID:11425697
